Relations of Homo sapiens MORF4L2 in Comparative Toxicogenomics Database, through Pathway Commons

MORF4L2 is affected by (+)-catechin [PMID 24763279]; 5-azacytidine [PMID 20823114]; Copper [PMID 20971185]; Delta(9)-tetrahydrocannabinol [PMID 16597638, 29691375]; FR900359 [PMID 37730182]; Mercury [PMID 16823088]; Resveratrol [PMID 23557933]; acrylamide [PMID 32763439]; aristolochic acid A [PMID 33212167]; azoxystrobin [PMID 33512557]; benzo[a]pyrene [PMID 27901495]; bisphenol A [PMID 29275510, 31601247]; chloropicrin [PMID 26352163, 28476498]; coumestrol [PMID 19167446]; cyclosporin A [PMID 20106945]; dicrotophos [PMID 28302478]; entinostat [PMID 27188386]; formaldehyde [PMID 20655997]; fulvestrant [PMID 31601247]; methylparaben [PMID 31745603]; paracetamol [PMID 21420995]; rotenone [PMID 33512557]; tamoxifen [PMID 14699072, 17555576]; valproic acid [PMID 23179753, 27188386, 29154799].